EC 2.7.9.5: phosphoglucan, water dikinase (BRENDA)
MetaCyc pathways: starch degradation II

Protein in Arabidopsis thaliana: studied in [Ritte 2006, Hejazi 2008]; GWD3 (Q6ZY51) [Mahlow 2016]
Natural substrates and products in Arabidopsis thaliana: ATP + alpha-glucan + H2O -> AMP + phospho-alpha-glucan + phosphate (dikinases use ATP as a dual phosphate donor and transfer the beta- and gamma-phosphate groups to two distinct acceptor molecules, a glucan and water. A conserved histidine residue within this domain is capable of accepting the beta-phosphate group of ATP following nucleotide binding and hydrolysis. The phosphoramidate bond is acid labile, but rather stable under alkaline conditions. The gamma-phosphate group is transferred to water) [Mahlow 2016]
Substrates and products in Arabidopsis thaliana: ATP + phospho-maltodextrin + H2O -> AMP + O-phospho-[phospho-maltodextrin] + phosphate (only pre-phosphorylated, crystallised (insoluble) maltodextrin) [Hejazi 2008]; solubilised maltodextrin is no substrate whether pre-phosphorylated by glucan, water dikinase (GWD) or not [Hejazi 2008]; ATP + alpha-glucan + H2O -> AMP + phospho-alpha-glucan + phosphate (GWD phosphorylates the hydroxyl group at carbon atom 3, the gamma-phosphate group of ATP is transferred to water and the beta-phosphate group to an autocatalytical histidine residue via a phosphoramidate bond. GWD-dependent phosphorylation alters the granule surface structure, which favors the action of PWD. PWD phosphorylates also non pre-phosphorylated glucan chains) [Mahlow 2016]; ATP + crystalline maltodextrin + H2O -> AMP + phospho-alpha-glucosyl-maltodextrin + phosphate (crystalline maltodextrin (MDcryst) is used as a model substrate for glucan phosphorylating enzyme activity that mimics features of native starches, such as allomorph and crystallinity but omitted branching. Significant phosphorylation of MDcryst by PWD requires the preceding action of GWD. GWD-dependent phosphorylation alters the granule surface structure, which favors the action of PWD) [Mahlow 2016]; no phosphorylation of the hydroxyl group at the C2 position [Mahlow 2016]
Cofactors in Arabidopsis thaliana: ATP [Mahlow 2016]
Metals and ions in Arabidopsis thaliana: Mg2+ (required) [Mahlow 2016]
Specific activity in Arabidopsis thaliana: no activity detectable on pre-phosphorylated, soluble maltodextrin [Hejazi 2008]; 0.002 µmol/min/mg (pre-phosphorylated, crystalline maltodextrin) [Hejazi 2008]
Function in Arabidopsis thaliana: evolution (the largest differences in the amino acid sequence of GWD, EC 2.7.9.4, and PWD, EC 2.7.9.5, span the non-catalytic N-terminal region. In case of PWD, the N-terminus contains a single starch-binding domain (SBD) that belongs to the well-characterized carbohydrate-binding module (CBM) family CBM20. In contrast to PWD, the identity of the N-terminal starch-binding domain of GWD is less pronounced but might be assigned to the recently identified CBM45 family) [Mahlow 2016]; malfunction (mutants lacking the enzyme reveal a starch excess phenotype as well as growth retardation. The lack of PWD causes a reduction of G3P alone) [Mahlow 2016]; metabolism (during starch metabolism, the phosphorylation of glucosyl residues of amylopectin is a repeatedly observed process. The phosphorylation is mediated by dikinases, glucan, water dikinase (GWD, EC 2.7.9.4) and phosphoglucan, water dikinase (PWD, EC 2.7.9.5). By the collaborative action of both enzymes, the initiation of a transition of alpha-glucans from highly ordered, water-insoluble state to a less order state is realized and thus the initial process of starch degradation) [Mahlow 2016]; physiological function (the starch-related dikinase utilizes ATP as dual phosphate donor transferring the terminal gamma-phosphate group to water selectively to C3 position of a glucosyl residue within amylopectin. The action of the dikinase is restricted to the granule surface and glucan chains exposed at the surface account only for a minor proportion of the entire granule. Glucan chains that are phosphorylated by the dikinase remain covalently linked to the insoluble starch particle. In Arabidopsis leaf starch, about 0.1% of the glucosyl residues are phosphorylated, respectively. PWD is mainly responsible for C3 phosphorylation. A significant PWD-mediated C3 phosphorylation requires the preceding phosphorylation by GWD in Arabidopsis thaiana wild-type starch) [Mahlow 2016]
Localisation in Arabidopsis thaliana: chloroplast [Mahlow 2016]; the GWD full-length protein binds to native starch granules in vivo and in vitro. Binding of GWD in vivo is dependent on the metabolic status of the cells. A significantly higher proportion of the dikinases is associated with native leaf starch granules isolated during the dark period than in the light phase of the photoperiod [Mahlow 2016]; starch granule (the enzyme acts significantly on the surface of native starch granules) [Mahlow 2016]
Source tissue in Arabidopsis thaliana: leaf [Mahlow 2016]
Variants in Arabidopsis thaliana: in mutant plants lacking phosphoglucan, water dikinase EC 2.7.9.5, C3-bound phosphate is reduced to levels close to detection limit. In mutant plants lacking alpha-glucan, water dikinase EC 2.7.9.4, phosphorylation at both C6- and C3-positions of glucose moieties in starch is dramatically decreased [Ritte 2006]
Subunits in Arabidopsis thaliana: monomer [Mahlow 2016]
Cloning in Arabidopsis thaliana: gene PWD, phylogenetic tree [Mahlow 2016]
Names used in Arabidopsis thaliana: phosphoglucan, water dikinase [Hejazi 2008]; PWD [Hejazi 2008, Mahlow 2016]; At5g26570 (locus name) [Mahlow 2016]; AtPWD [Mahlow 2016]

Protein in Solanum tuberosum: GWD3 (D2JRZ6) (cultivar Russet Burbank) [Orzechowski 2013]; GWD3 (D2JRZ6) (gene StGWD3, a potato homologue of PWD) [Mahlow 2016]
Natural substrates and products in Solanum tuberosum: ATP + alpha-glucan + H2O -> AMP + phospho-alpha-glucan + phosphate (dikinases use ATP as a dual phosphate donor and transfer the beta- and gamma-phosphate groups to two distinct acceptor molecules, a glucan and water. A conserved histidine residue within this domain is capable of accepting the beta-phosphate group of ATP following nucleotide binding and hydrolysis. The phosphoramidate bond is acid labile, but rather stable under alkaline conditions. The gamma-phosphate group is transferred to water) [Mahlow 2016]
Substrates and products in Solanum tuberosum: ATP + [phospho-alpha-glucan] + H2O -> AMP + O-phospho-[phospho-alpha-glucan] + phosphate [Orzechowski 2013]
Cofactors in Solanum tuberosum: ATP [Mahlow 2016]
Metals and ions in Solanum tuberosum: Mg2+ (required) [Mahlow 2016]
Expression in Solanum tuberosum: down-regulated (the lowest level isoform GWD3 expression is 4 h after turning the light off, and it was more than 2.5times lower than the maximal expression level) [Orzechowski 2013]; up-regulated (the expression of isoform GWD3 during the diurnal cycle increases until 13 h of illumination, when it reaches its maximal level) [Orzechowski 2013]
Localisation in Solanum tuberosum: amyloplast (isozyme StGWD3) [Mahlow 2016]
Source tissue in Solanum tuberosum: leaf [Orzechowski 2013]; tuber [Orzechowski 2013]
Subunits in Solanum tuberosum: x * 125000, SDS-PAGE [Orzechowski 2013]; x * 132270, calculated from amino acid sequence [Orzechowski 2013]
Molecular weight in Solanum tuberosum: 125000 Da (x * 125000, SDS-PAGE) [Orzechowski 2013]; 132270 Da (x * 132270, calculated from amino acid sequence) [Orzechowski 2013]
pI in Solanum tuberosum: 5.8 (calculated from amino acid sequence) [Orzechowski 2013]
Cloning in Solanum tuberosum: expressed in Escherichia coli strain JM109 [Orzechowski 2013]; gene StGWD3 [Mahlow 2016]
Purification in Solanum tuberosum: ammonium sulfate precipitation, amylose resin column chromatography, and Sephadex G-25 gel filtration [Orzechowski 2013]
Names used in Solanum tuberosum: GWD3 (isoform) [Orzechowski 2013]; PWD (isoform) [Orzechowski 2013]; PWD [Mahlow 2016]; StGWD3 [Mahlow 2016]

Protein in Arabidopsis sp.: studied in [Kotting 2005]
Natural substrates and products in Arabidopsis sp.: ATP + [phospho-alpha-glucan] -> AMP + O-phospho-[phospho-alpha-glucan] + phosphate (the enzyme phosphorylates granular starch that has previously been phosphorylated by EC 2.7.9.4, alpha-glucan, water dikinase) [Kotting 2005]
Substrates and products in Arabidopsis sp.: ATP + [phospho-alpha-glucan] -> AMP + O-phospho-[phospho-alpha-glucan] + phosphate (the enzyme transfers the beta-phosphate of ATP to the phosphoglucan, whereas the gamma-phosphate is transferred to water. The protein phosphorylates itself with the beta-phosphate of ATP at a His residue of the enzyme, which is then transferred to the glucan) [Kotting 2005]
Localisation in Arabidopsis sp.: plastid [Kotting 2005]
Source tissue in Arabidopsis sp.: leaf [Kotting 2005]
Names used in Arabidopsis sp.: OK1 [Kotting 2005]; PWD [Kotting 2005]

Protein in Hordeum vulgare: studied in [Ma 2016]
Source tissue in Hordeum vulgare: anther highest expression in anthers [Ma 2016]
Names used in Hordeum vulgare: PWD [Ma 2016]

References:
[Kotting 2005] Kotting, O.; Pusch, K.; Tiessen, A.; Geigenberger, P.; Steup, M.; Ritte, G. Identification of a novel enzyme required for starch metabolism in Arabidopsis leaves. The phosphoglucan, water dikinase (2005), Plant Physiol., 137, 242-252.
[Ritte 2006] Ritte, G.; Heydenreich, M.; Mahlow, S.; Haebel, S.; Koetting, O.; Steup, M. Phosphorylation of C6- and C3-positions of glucosyl residues in starch is catalysed by distinct dikinases (2006), FEBS Lett., 580, 4872-4876.
[Hejazi 2008] Hejazi, M.; Fettke, J.; Haebel, S.; Edner, C.; Paris, O.; Frohberg, C.; Steup, M.; Ritte, G. Glucan, water dikinase phosphorylates crystalline maltodextrins and thereby initiates solubilization (2008), Plant J., 55, 323-334.
[Orzechowski 2013] Orzechowski, S.; Grabowska, A.; Sitnicka, D.; Siminska, J.; Felus, M.; Dudkiewicz, M.; Fudali, S.; Sobczak, M. Analysis of the expression, subcellular and tissue localisation of phosphoglucan, water dikinase (PWD/GWD3) in Solanum tuberosum L.: A bioinformatics approach for the comparative analysis of two alpha-glucan, water dikinases (GWDs) from Solanum tuberosum L. (2013), Acta Physiol. Plant., 35, 483-500.
[Mahlow 2016] Mahlow, S.; Orzechowski, S.; Fettke, J. Starch phosphorylation: insights and perspectives (2016), Cell. Mol. Life Sci., 73, 2753-2764.
[Ma 2016] Ma, J.; Gao, S.; Jiang, Q.; Yang, Q.; Sun, M.; Wang, J.; Qi, P.; Liu, Y.; Li, W.; Pu, Z.; Lan, X.; Wei, Y.; Liu, C.; Zheng, Y. Structure and expression of phosphoglucan phosphatase genes of Like Sex Four1 and Like Sex Four2 in barley (2016), Genetica, 144, 313-323 .